Structural and functional basis of amino acid specificity in the invertebrate cotransporter KAAT1
Structural and functional basis of amino acid specificity in the invertebrate cotransporter KAAT1. Andreea Miszner, et al. J Physiol. 2007 Jun 15;581(Pt 3):899-913. PMC2170845, Figure 9

Five-state kinetic scheme for the interpretation of KAAT1 amino acid competition T1 represents the empty, outward-facing state of the transporters, to which cations (and possibly Cl−) may bind leading to state T2 which enables interaction with amino acids. The scheme is intended to simulate the competition of leucine (left branch of the scheme T3 → T5) with other amino acids (aa) (right branch T4 → T5) and with central leak pathway T2 → T5. T5 represents the inward-facing conformation that releases the substrates to the cytosol before rearranging to the initial state to complete the cycle.

Candidate Homo sapiens genes, from OCR of the figure and alias matching: CDK8, KRT23, TCF23, GRIK5, KRT15
